ZNF329 (zinc finger protein 329)
Homo sapiens, CollecTRI2

Regulator class: DNA-binding transcription factor
Content: signed links from curated resources and from text mining of abstracts (ExTRI2); counts in brackets are statements of an increase or a decrease

Activated targets (1):
- BCL2 (BCL2 apoptosis regulator): ExTRI2; PMID 34035043
